EC 2.7.10.2: non-specific protein-tyrosine kinase (BRENDA) (part 19 of 31)

Source tissue (continued):
- oocyte (the c-mos proto-oncogene is expressed as a maternal mRNA in oocytes and early embryos of Xenopus laevis, but its translation product pp39mos is detectable only during progesterone-induced oocyte maturation); Xenopus laevis [Sagata 1988]
- osteoblast (PYK2); Homo sapiens [Angelucci 2007]
- osteoclast; Mus musculus [Shinohara 2008]
- osteoclast (PYK2); Homo sapiens [Angelucci 2007]
- osteoclast (osteoclast lineage cell, preosteoclast); Mus musculus [Lee 2008c]
- ovarian theca-interstitial cell; Mus musculus [Chaturvedi 2008]
- ovary; Xenopus laevis, Rattus norvegicus [Steele 1989a, Teixeira 1999, Baarends 1994, Tsuchida 1993a, He 1993, Shinozaki 1992]
- ovary (faintly); Mus musculus [Mano 1990]
- ovary (highly expressed in embryonic, pubertal and adult ovary); Rattus norvegicus [Teixeira 1996]
- ovary (within ovary, expression is confined to oocytes, remains stable during oocyte maturation); Sus scrofa [Newman 1996]
- pancreas; Homo sapiens [Ma 2012]
- pancreatic cancer cell (isoform c-Src and Notch-1 co-localize in tissues of pancreatic cancer patients); Homo sapiens [Ma 2012]
- PBMC cell (CD34+); Homo sapiens [Jedidi 2009]
- peripheral blood mononuclear cell; Homo sapiens [Lopez-Herrera 2007, Yogo 2016]
- peritoneal macrophage; Mus musculus [Lee 2009a, Jongstra-Bilen 2008]
- placenta; Homo sapiens [Yamanashi 1987, Watson 1982]
- plasma cell; Homo sapiens [Law 1994]
- plasma cell (primary CD138+ plasma cell); Homo sapiens [Li 2010a]
- polymorphonuclear cell; Homo sapiens [Piccardoni 2004]
- pre-B leukemia cell; Homo sapiens [Dalal 1998]
- primary culture (primary neuronal culture); Rattus norvegicus [Shani 2009]
- prostate (Brk, Src, Fyn, Yes); Homo sapiens [Roskoski 2004]
- prostate cancer cell; Homo sapiens [Gelman 2014]
- prostate cancer cell line; Homo sapiens [Gelman 2014]
- prostate gland (activity is significantly lower in prostate cancer tissue after androgen withdrawal and is also low in prostate cancer cell lines); Homo sapiens [Ide 1997]
- pulmonary microvascular endothelial cell; Homo sapiens [Nelin 2016a, Nelin 2016b]
- Ramos cell; Homo sapiens [Li 2009]
- RAW-264.7 cell; Mus musculus [Lee 2009a, Jongstra-Bilen 2008, Parsa 2008]
- RAW/LR5 cell (derived from monocyte/macrophage cell line RAW 264.7); Mus musculus [Gevrey 2005]
- renal glomerular podocyte; Homo sapiens [Coaxum 2009]
- reproductive system (both type II and IIB activin receptor genes are widely expressed in the male and female reproductive tissues); Rattus norvegicus [Feng 1993]
- RPMI-8226 cell; Homo sapiens [Li 2010a]
- RTH-149 cell (hepatoma cell line); Oncorhynchus mykiss [Burlando 2003]
- seedling; Citrus limon [Ortega 2005]
- Sertoli cell (predominant expression in); Rattus norvegicus, Homo sapiens [Toshima 2001]
- SET-2 cell; Homo sapiens [Jedidi 2009]
- sickle cell; Homo sapiens [Merciris 2003]
- SK-N-BE(2)C cell; Homo sapiens [Monroe 2009]
- skeletal muscle (Akt); Mus musculus [Matsui 2007]
- skeletal muscle (weak activity); Homo sapiens [Andre 1993]
- skin; Gallus gallus, Mus musculus [Sudol 1993, Kawachi 1997, Vasioukhin 1995]
- small intestine (Brk, Src, Fyn, Yes); Homo sapiens [Roskoski 2004]
- sperm; Sus scrofa [Tardif 2003]
- spermatozoon; Bos taurus [Bordeleau 2008]
- spinal nerve; Mus musculus, Rattus norvegicus [Tsuda 2008]
- spleen; Homo sapiens, Gallus gallus, Mus musculus, Rattus norvegicus [Saltzman 1998, Strebhardt 1987, Sudol 1993, Gurniak 1996, Takahashi 1994, Zarbock 2007, Lee 2008b]
- spleen (Syk); Mus musculus, Homo sapiens [Gururajan 2007]
- spleen (expression at low level); Gallus gallus [Schmidt 1988]
- spleen (faintly expressed); Gallus gallus [Ohashi 1994]
- splenocyte; Mus musculus [Jongstra-Bilen 2008]
- T-47D cell; Homo sapiens [Aubele 2008]
- T-cell; Mus musculus, Homo sapiens [Voronova 1987, Voronova 1986, Haire 1994, Chan 1992, Tanaka 1993, Chong 2005, Brdicka 2005]
- T-cell (expression of BLK in immature T cells); Homo sapiens [Islam 1995]
- T-cell (levels of Jak2 protein expression increased significantly in mitogen- and anti-IgM-stimulated B cells and to a lesser degree in activated T cells); Homo sapiens [Dalal 1998]
- T-lymphocyte; Homo sapiens [Gibson 1993, Whitney 1993, Chong 2005, Clark 2005]
- T-lymphocyte (primary, CD4+ and CD3+ lymphocytes); Homo sapiens [Szigligeti 2006]
- tadpole; Xenopus laevis [Zhang 1995]
- tail bud; Xenopus laevis [Zhang 1995]
- testis; Homo sapiens, Mus musculus, Rattus norvegicus, Gallus gallus, Bos taurus, Drosophila melanogaster [Saltzman 1998, Oppi 1987, Kaneko 1995, Teixeira 1999, Baarends 1994, He 1993, Feng 1993, Schmidt 1988, Toshima 1998, Toshima 1995, Sithanandam 1990, Bordeleau 2008, Issigonis 2009, Tsarouhas 2014]
- testis (decreasing levels of the bovine activin type II receptor mRNA with testes maturation); Bos taurus [Ethier 1994]
- testis (highly expressed in embryonic, pubertal and adult testis); Rattus norvegicus [Teixeira 1996]
- testis (localized specifically to seminiferous tubules of postnatal testis); Rattus norvegicus [He 1993]
- testis (predominantly expressed in); Homo sapiens [Rosok 1999]
- TF-1 BCR-ABL cell; Homo sapiens [Li 2010a]
- TF-1 cell; Homo sapiens [Li 2010a]
- THP-1 cell; Homo sapiens [Ikeda 2008, Parsa 2008, Toubiana 2015]
- THP-1 cell (a myelocytic cell line); Homo sapiens [Ulanova 2007]
- THP-1 cell (untreated or stimulated by R848 or CpG-DNA); Homo sapiens [Doyle 2007]
- thymocyte; Homo sapiens [Hollosy 2004]
- thymocyte (adult CD4-CD8-thymocytes); Mus musculus [Gurniak 1996]
- thymus; Mus musculus [Kawachi 1997]
- thymus (fetal thymus as early as day 13 of embryonic development as well as in adult thymus and mature resting peripheral T cells); Mus musculus [Hu 1995]
- thymus (highest levels of JAK3 in adult, 2-week-old, and fetal thymus); Mus musculus [Gurniak 1996]
- thymus (thymic medullary epithelial cell line E-5); Mus musculus [Hebert 1994]
- tonsil (T cells and C cells); Homo sapiens [Andre 1993]
- trachea; Rattus norvegicus [Ulanova 2007]
- U-266 cell; Homo sapiens [Li 2010a]
- U-373MG cell; Homo sapiens [Kim 2010]
- U-87MG cell; Homo sapiens [Shimizu 2008, Kim 2010]
- U-937 cell; Homo sapiens [Hantschel 2007]
- UKE-1 cell; Homo sapiens [Jedidi 2009]
- umbilical vein endothelial cell; Homo sapiens [Shimizu 2008]
- umbilical vein endothelium (i.e. HUVEC); Homo sapiens [Angelucci 2007]
- urinary bladder (autonomic ganglion innervating urinary bladder); Rattus norvegicus [Kim 2011]
- urogenital ridge; Rattus norvegicus [Baarends 1994, He 1993]
- urogenital ridge (fetal); Rattus norvegicus [Teixeira 1999, He 1993]
- urogenital ridge (the receptor is expressed in the mesenchymal cells surrounding the mullerian duct at embryonic days 14, 15 and 16 and in tubular and follicular structures of the rat fetal gonads); Rattus norvegicus [Teixeira 1996]
- UT-7 cell; Homo sapiens [Jedidi 2009]
- uterus; Rattus norvegicus [Teixeira 1999]
- uterus (gravid); Rattus norvegicus [Teixeira 1996]
- vascular endothelial cell; Homo sapiens [Gnemmi 2007]
- vascular smooth muscle cell (PYK2); Mus musculus [Matsui 2007]
- vascular system (expressed in primary human vascular cells, as well as other non-lymphoid and non-myeloid cell types); Homo sapiens [Verbsky 1996]
- ventriculus (left); Oryctolagus cuniculus [Ren 2005]

Post-translational modification:
- TGF-beta RII gene generates multiple isoforms, possibly by alternative splicing; Mus musculus [Suzuki 1994a]
- alternative splicing is responsible for the generation of these bActRIIB isoforms; Bos taurus [Ethier 1997]
- isoform 1b has a myristoylation site; Homo sapiens [Sirvent 2008]
- lacks a myristoylation site; Mus musculus [Vasioukhin 1995]
- lacks the consensus tyrosine phosphorylation and myristoylation sites; Mus musculus [Chow 1994]
- two of the ActR-IIB isoforms have higher affinity for activin A than the previously cloned activin receptor and differ from each other by the inclusion of an alternatively spliced segment in the cytoplasmic juxtamembrane region. A second alternative splicing event generates two additional receptor isoforms that lack a proline cluster in the external juxtamembrane region and have lower affinity for activin A; Mus musculus [Attisano 1992]
- acetylation (normal activation of the ABL1 proteins requires acetylation); Mus musculus, Homo sapiens [Walz 2008]
- acylation (normal activation of the ABL1 proteins requires myristoylation); Mus musculus, Homo sapiens [Walz 2008]
- glycoprotein (fourteen potential sites for glycosylation are predicted within the v-fms-encoded portion of the protein, primary translation product is rapidly glycosylated); Feline sarcoma virus [Hampe 1984]
- lipoprotein (N-myristoylation); Arabidopsis thaliana [Hirayama 1992]
- phosphoprotein; Homo sapiens, Escherichia coli, Mus musculus, Rattus norvegicus [Wilks 1991, Cao 1996, Lee 2003, Perez de Diego 2008, Lee 2008a, Lee 2008b, Agrawal 2008, Semaan 2008, Shani 2009, MacPartlin 2008, Gianni 2008, Lin 2008b, Sandilands 2008]
- phosphoprotein (ALK-MYH9 is tyrosine phosphorylated in vivo, but not in vitro); Homo sapiens [Lamant 2003]
- phosphoprotein (Akt is activated by phosphorylation at Ser473 and at Thr308); Homo sapiens [Gururajan 2007]
- phosphoprotein (BTK rapidly autophosphorylates at Tyr551 within its activation loop in vitro, phosphorylation of Tyr551 causes a 10fold increase in BTK activity); Homo sapiens [Dinh 2007]
- phosphoprotein (Btk performs autophosphorylation on Tyr223, which is inhibited only by dasatinib but not by imatinib or nilotinib); Homo sapiens [Hantschel 2007]
- phosphoprotein (Csk is tyrosine autophosphorylated in the activation loop); Homo sapiens [Lin 2003]

References:
[Dalal 1998] Dalal, I.; Arpaia, E.; Dadi, H.; Kulkarni, S.; Squire, J.; Roifman, C.M. Cloning and characterization of the human homolog of mouse Jak2 (1998), Blood, 91, 844-851.
[Saltzman 1998] Saltzman, A.; Stone, M.; Franks, C.; Searfoss, G.; Munro, R.; Jaye, M.; Ivashchenko, Y. Cloning and characterization of human Jak-2 kinase: high mRNA expression in immune cells and muscle tissue (1998), Biochem. Biophys. Res. Commun., 246, 627-633.
[Oppi 1987] Oppi, C.; Shore, S.K.; Reddy, E.P. Nucleotide sequence of testis-derived c-abl cDNAs: implications for testis-specific transcription and abl oncogene activation (1987), Proc. Natl. Acad. Sci. USA, 84, 8200-8204.
[Hampe 1984] Hampe, A.; Gobet, M.; Sherr, C.J.; Galibert, F. Nucleotide sequence of the feline retroviral oncogene v-fms shows unexpected homology with oncogenes encoding tyrosine-specific protein kinases (1984), Proc. Natl. Acad. Sci. USA, 81, 85-89.
[Voronova 1987] Voronova, A.F.; Adler, H.T.; Sefton, B.M. Two lck transcripts containing different 5' untranslated regions are present in T cells (1987), Mol. Cell. Biol., 7, 4407-4413.
[Voronova 1986] Voronova, A.F.; Sefton, B.M. Expression of a new tyrosine protein kinase is stimulated by retrovirus promoter insertion (1986), Nature, 319, 682-685.
[Yamanashi 1987] Yamanashi, Y.; Fukushige, S.; Semba, K.; Sukegawa, J.; Miyajima, N.; Matsubara, K.; Yamamoto, T.; Toyoshima, K. The yes-related cellular gene lyn encodes a possible tyrosine kinase similar to p56lck (1987), Mol. Cell. Biol., 7, 237-243.
[Steele 1989a] Steele, R.E.; Irwin, M.Y.; Knudsen, C.L.; Collett, J.W.; Fero, J.B. The yes proto-oncogene is present in amphibians and contributes to the maternal RNA pool in the oocyte (1989), Oncogene Res., 4, 223-233.
[Wilks 1991] Wilks, A.F.; Harpur, A.G.; Kurban, R.R.; Ralph, S.J.; Zurcher, G.; Ziemiecki, A. Two novel protein-tyrosine kinases, each with a second phosphotransferase-related catalytic domain, define a new class of protein kinase (1991), Mol. Cell. Biol., 11, 2057-2065.
[Mano 1990] Mano, H.; Ishikawa, F.; Nishida, J.; Hirai, H.; Takaku, F. A novel protein-tyrosine kinase, tec, is preferentially expressed in liver (1990), Oncogene, 5, 1781-1786.
[Chow 1994] Chow, L.M.; Jarvis, C.; Hu, Q.; Nye, S.H.; Gervais, F.G.; Veillette, A.; Matis, L.A. Ntk: a Csk-related protein-tyrosine kinase expressed in brain and T lymphocytes (1994), Proc. Natl. Acad. Sci. USA, 91, 4975-4979.
[Kaneko 1995] Kaneko, Y.; Nonoguchi, K.; Fukuyama, H.; Takano, S.; Higashitsuji, H.; Nishiyama, H.; Takenawa, J.; Nakayama, H.; Fujita, J. Presence of alternative 5' untranslated sequences and identification of cells expressing ctk transcripts in the brain and testis (1995), Oncogene, 10, 945-952.
[Haire 1994] Haire, R.N.; Ohta, Y.; Lewis, J.E.; Fu, S.M.; Kroisel, P.; Litman, G.W. TXK, a novel human tyrosine kinase expressed in T cells shares sequence identity with Tec family kinases and maps to 4p12 (1994), Hum. Mol. Genet., 3, 897-901.
[Hu 1995] Hu, Q.; Davidson, D.; Schwartzberg, P.L.; Macchiarini, F.; Lenardo, M.J.; Bluestone, J.A.; Matis, L.A. Identification of Rlk, a novel protein tyrosine kinase with predominant expression in the T cell lineage (1995), J. Biol. Chem., 270, 1928-1934.
[Strebhardt 1987] Strebhardt, K.; Mullins, J.I.; Bruck, C.; Rubsamen-Waigmann, H. Additional member of the protein-tyrosine kinase family: the src- and lck-related protooncogene c-tkl (1987), Proc. Natl. Acad. Sci. USA, 84, 8778-8782.
[Chan 1992] Chan, A.C.; Iwashima, M.; Turck, C.W.; Weiss, A. ZAP-70: a 70 kd protein-tyrosine kinase that associates with the TCR zeta chain (1992), Cell, 71, 649-662.
[Law 1994] Law, C.L.; Sidorenko, S.P.; Chandran, K.A.; Draves, K.E.; Chan, A.C.; Weiss, A.; Edelhoff, S.; Disteche, C.M.; Clark, E.A. Molecular cloning of human Syk. A B cell protein-tyrosine kinase associated with the surface immunoglobulin M-B cell receptor complex (1994), J. Biol. Chem., 269, 12310-12319.
[Islam 1995] Islam, K.B.; Rabbani, H.; Larsson, C.; Sanders, R.; Smith, C.I. Molecular cloning, characterization, and chromosomal localization of a human lymphoid tyrosine kinase related to murine Blk (1995), J. Immunol., 154, 1265-1272.
[Verbsky 1996] Verbsky, J.W.; Bach, E.A.; Fang, Y.F.; Yang, L.; Randolph, D.A.; Fields, L.E. Expression of Janus kinase 3 in human endothelial and other non-lymphoid and non-myeloid cells (1996), J. Biol. Chem., 271, 13976-13980.
[Sudol 1993] Sudol, M.; Greulich, H.; Newman, L.; Sarkar, A.; Sukegawa, J.; Yamamoto, T. A novel Yes-related kinase, Yrk, is expressed at elevated levels in neural and hematopoietic tissues (1993), Oncogene, 8, 823-831.
[Hebert 1994] Hebert, B.; Bergeron, J.; Tijssen, P.; Potworowski, E.F. Protein tyrosine kinases transcribed in a murine thymic medullary epithelial cell line (1994), Gene, 143, 257-260.
[Gibson 1993] Gibson, S.; Leung, B.; Squire, J.A.; Hill, M.; Arima, N.; Goss, P.; Hogg, D.; Mills, G.B. Identification, cloning, and characterization of a novel human T-cell-specific tyrosine kinase located at the hematopoietin complex on chromosome 5q (1993), Blood, 82, 1561-1572.
[Tanaka 1993] Tanaka, N.; Asao, H.; Ohtani, K.; Nakamura, M.; Sugamura, K. A novel human tyrosine kinase gene inducible in T cells by interleukin 2 (1993), FEBS Lett., 324, 1-5.
[Gurniak 1996] Gurniak, C.B.; Berg, L.J. Murine JAK3 is preferentially expressed in hematopoietic tissues and lymphocyte precursor cells (1996), Blood, 87, 3151-3160.
[Kawachi 1997] Kawachi, Y.; Nakauchi, H.; Otsuka, F. Isolation of a cDNA encoding a tyrosine kinase expressed in murine skin (1997), Exp. Dermatol., 6, 140-146.
[Takahashi 1994] Takahashi, T.; Shirasawa, T. Molecular cloning of rat JAK3, a novel member of the JAK family of protein tyrosine kinases (1994), FEBS Lett., 342, 124-128.
[Vasioukhin 1995] Vasioukhin, V.; Serfas, M.S.; Siyanova, E.Y.; Polonskaia, M.; Costigan, V.J.; Liu, B.; Thomason, A.; Tyner, A.L. A novel intracellular epithelial cell tyrosine kinase is expressed in the skin and gastrointestinal tract (1995), Oncogene, 10, 349-357.
[Zhang 1995] Zhang, X.; Wright, C.V.; Hanks, S.K. Cloning of a Xenopus laevis cDNA encoding focal adhesion kinase (FAK) and expression during early development (1995), Gene, 160, 219-222.
[Whitney 1993] Whitney, G.S.; Chan, P.Y.; Blake, J.; Cosand, W.L.; Neubauer, M.G.; Aruffo, A.; Kanner, S.B. Human T and B lymphocytes express a structurally conserved focal adhesion kinase, pp125FAK (1993), DNA Cell Biol., 12, 823-830.
[Andre 1993] Andre, E.; Becker-Andre, M. Expression of an N-terminally truncated form of human focal adhesion kinase in brain (1993), Biochem. Biophys. Res. Commun., 190, 140-147.
[Teixeira 1999] Teixeira, J.; Kehas, D.J.; Antun, R.; Donahoe, P.K. Transcriptional regulation of the rat Mullerian inhibiting substance type II receptor in rodent Leydig cells (1999), Proc. Natl. Acad. Sci. USA, 96, 13831-13838.
[Ide 1997] Ide, H.; Katoh, M.; Sasaki, H.; Yoshida, T.; Aoki, K.; Nawa, Y.; Osada, Y.; Sugimura, T.; Terada, M. Cloning of human bone morphogenetic protein type IB receptor (BMPR-IB) and its expression in prostate cancer in comparison with other BMPRs (1997), Oncogene, 14, 1377-1382.
[Ethier 1997] Ethier, J.F.; Lussier, J.G.; Silversides, D.W. Bovine activin receptor type IIB messenger ribonucleic acid displays alternative splicing involving a sequence homologous to Src-homology 3 domain binding sites (1997), Endocrinology, 138, 2425-2434.
[Teixeira 1996] Teixeira, J.; He, W.W.; Shah, P.C.; Morikawa, N.; Lee, M.M.; Catlin, E.A.; Hudson, P.L.; Wing, J.; Maclaughlin, D.T.; Donahoe, P.K. Developmental expression of a candidate mullerian inhibiting substance type II receptor (1996), Endocrinology, 137, 160-165.
[Newman 1996] Newman, B.; Dai, Y. Transcription of c-mos protooncogene in the pig involves both tissue-specific promoters and alternative polyadenylation sites (1996), Mol. Reprod. Dev., 44, 275-288.
[Suzuki 1994a] Suzuki, A.; Shioda, N.; Maeda, T.; Tada, M.; Ueno, N. Cloning of an isoform of mouse TGF-beta type II receptor gene (1994), FEBS Lett., 355, 19-22.
[Ethier 1994] Ethier, J.F.; Houde, A.; Lussier, J.G.; Silversides, D.W. Bovine activin receptor type II cDNA cloning and tissue expression (1994), Mol. Cell. Endocrinol., 106, 1-8.
[Baarends 1994] Baarends, W.M.; van Helmond, M.J.; Post, M.; van der Schoot, P.J.; Hoogerbrugge, J.W.; de Winter, J.P.; Uilenbroek, J.T.; Karels, B.; Wilming, L.G.; Meijers, J.H.; et al. A novel member of the transmembrane serine/threonine kinase receptor family is specifically expressed in the gonads and in mesenchymal cells adjacent to the mullerian duct (1994), Development, 120, 189-197.
[Tsuchida 1993a] Tsuchida, K.; Lewis, K.A.; Mathews, L.S.; Vale, W.W. Molecular characterization of rat transforming growth factor-beta type II receptor (1993), Biochem. Biophys. Res. Commun., 191, 790-795.
[He 1993] He, W.W.; Gustafson, M.L.; Hirobe, S.; Donahoe, P.K. Developmental expression of four novel serine/threonine kinase receptors homologous to the activin/transforming growth factor-beta type II receptor family (1993), Dev. Dyn., 196, 133-142.
[Feng 1993] Feng, Z.M.; Madigan, M.B.; Chen, C.L. Expression of type II activin receptor genes in the male and female reproductive tissues of the rat (1993), Endocrinology, 132, 2593-2600.
[Shinozaki 1992] Shinozaki, H.; Ito, I.; Hasegawa, Y.; Nakamura, K.; Igarashi, S.; Nakamura, M.; Miyamoto, K.; Eto, Y.; Ibuki, Y.; Minegishi, T. Cloning and sequencing oa rat type II activin receptor (1992), FEBS Lett., 312, 53-56.
[Attisano 1992] Attisano, L.; Wrana, J.L.; Cheifetz, S.; Massague, J. Novel activin receptors: distinct genes and alternative mRNA splicing generate a repertoire of serine/threonine kinase receptors (1992), Cell, 68, 97-108.
[Schmidt 1988] Schmidt, M.; Oskarsson, M.K.; Dunn, J.K.; Blair, D.G.; Hughes, S.; Propst, F.; Vande Woude, G.F. Chicken homolog of the mos proto-oncogene (1988), Mol. Cell. Biol., 8, 923-929.
[Sagata 1988] Sagata, N.; Oskarsson, M.; Copeland, T.; Brumbaugh, J.; Vande Woude, G.F. Function of c-mos proto-oncogene product in meiotic maturation in Xenopus oocytes (1988), Nature, 335, 519-525.
[Watson 1982] Watson, R.; Oskarsson, M.; Vande Woude, G.F. Human DNA sequence homologous to the transforming gene (mos) of Moloney murine sarcoma virus (1982), Proc. Natl. Acad. Sci. USA, 79, 4078-4082.
[Toshima 1998] Toshima, J.; Nakagawara, K.; Mori, M.; Noda, T.; Mizuno, K. Structural organization and chromosomal localization of the mouse tesk1 (testis-specific protein kinase 1) gene (1998), Gene, 206, 237-245.
[Hirayama 1992] Hirayama, T.; Oka, A. Novel protein kinase of Arabidopsis thaliana (APK1) that phosphorylates tyrosine, serine and threonine (1992), Plant Mol. Biol., 20, 653-662.
[Cao 1996] Cao, Z.; Henzel, W.J.; Gao, X. IRAK: a kinase associated with the interleukin-1 receptor (1996), Science, 271, 1128-1131.
[Ohashi 1994] Ohashi, K.; Toshima, J.; Tajinda, K.; Nakamura, T.; Mizuno, K. Molecular cloning of a chicken lung cDNA encoding a novel protein kinase with N-terminal two LIM/double zinc finger motifs (1994), J. Biochem., 116, 636-642.
[Toshima 1995] Toshima, J.; Ohashi, K.; Okano, I.; Nunoue, K.; Kishioka, M.; Kuma, K.; Miyata, T.; Hirai, M.; Baba, T.; Mizuno, K. Identification and characterization of a novel protein kinase, TESK1, specifically expressed in testicular germ cells (1995), J. Biol. Chem., 270, 31331-31337.
[Toshima 2001] Toshima, J.; Toshima, J.Y.; Takeuchi, K.; Mori, R.; Mizuno, K. Cofilin phosphorylation and actin reorganization activities of testicular protein kinase 2 and its predominant expression in testicular Sertoli cells (2001), J. Biol. Chem., 276, 31449-31458.
[Rosok 1999] Rosok, O.; Pedeutour, F.; Ree, A.H.; Aasheim, H.C. Identification and characterization of TESK2, a novel member of the LIMK/TESK family of protein kinases, predominantly expressed in testis (1999), Genomics, 61, 44-54.
[Sithanandam 1990] Sithanandam, G.; Kolch, W.; Duh, F.M.; Rapp, U.R. Complete coding sequence of a human B-raf cDNA and detection of B-raf protein kinase with isozyme specific antibodies (1990), Oncogene, 5, 1775-1780.
[Ren 2005] Ren, Z.; Baumgarten, C.M. Antagonistic regulation of swelling-activated Cl- current in rabbit ventricle by Src and EGFR protein tyrosine kinases (2005), Am. J. Physiol., 288, H2628-2636.
[Roskoski 2004] Roskoski, R.Jr. Src protein-tyrosine kinase structure and regulation (2004), Biochem. Biophys. Res. Commun., 324, 1155-1164.
[Piccardoni 2004] Piccardoni, P.; Manarini, S.; Federico, L.; Bagoly, Z.; Pecce, R.; Martelli, N.; Piccoli, A.; Totani, L.; Cerletti, C.; Evangelista, V. SRC-dependent outside-in signalling is a key step in the process of autoregulation of beta2 integrins in polymorphonuclear cells (2004), Biochem. J., 380, 57-65.
[Chong 2005] Chong, Y.P.; Ia, K.K.; Mulhern, T.D.; Cheng, H.C. Endogenous and synthetic inhibitors of the Src-family protein tyrosine kinases (2005), Biochim. Biophys. Acta, 1754, 210-220.
[Tardif 2003] Tardif, S.; Dube, C.; Bailey, J.L. Porcine sperm capacitation and tyrosine kinase activity are dependent on bicarbonate and calcium but protein tyrosine phosphorylation is only associated with calcium (2003), Biol. Reprod., 68, 207-213.
[Ortega 2005] Ortega, X.; Velasquez, J.C.; Perez, L.M. IP3 production in the hypersensitive response of lemon seedlings against Alternaria alternata involves active protein tyrosine kinases but not a G-protein (2005), Biol. Res., 38, 89-99.
[Burlando 2003] Burlando, B.; Magnelli, V.; Panfoli, I.; Berti, E.; Viarengo, A. Ligand-independent tyrosine kinase signalling in RTH 149 trout hepatoma cells: comparison among heavy metals and pro-oxidants (2003), Cell. Physiol. Biochem., 13, 147-154.
[Clark 2005] Clark, D.D.; Peterson, B.R. Fluorescence-based cloning of a protein tyrosine kinase with a yeast tribrid system (2005), ChemBioChem, 6, 1442-1448.
[Hollosy 2004] Hollosy, F.; Keri, G. Plant-derived protein tyrosine kinase inhibitors as anticancer agents (2004), Curr. Med. Chem. Anticancer Agents, 4, 173-197.
[Lamant 2003] Lamant, L.; Gascoyne, R.D.; Duplantier, M.M.; Armstrong, F.; Raghab, A.; Chhanabhai, M.; Rajcan-Separovic, E.; Raghab, J.; Delsol, G.; Espinos, E. Non-muscle myosin heavy chain (MYH9): a new partner fused to ALK in anaplastic large cell lymphoma (2003), Genes Chromosomes Cancer, 37, 427-432.
[Lin 2003] Lin, X.; Lee, S.; Sun, G. Functions of the activation loop in Csk protein-tyrosine kinase (2003), J. Biol. Chem., 278, 24072-24077.
[Gevrey 2005] Gevrey, J.C.; Isaac, B.M.; Cox, D. Syk is required for monocyte/macrophage chemotaxis to CX3CL1 (Fractalkine) (2005), J. Immunol., 175, 3737-3745.
[Brdicka 2005] Brdicka, T.; Kadlecek, T.A.; Roose, J.P.; Pastuszak, A.W.; Weiss, A. Intramolecular regulatory switch in ZAP-70: analogy with receptor tyrosine kinases (2005), Mol. Cell. Biol., 25, 4924-4933.
[Merciris 2003] Merciris, P.; Claussen, W.J.; Joiner, C.H.; Giraud, F. Regulation of K-Cl cotransport by Syk and Src protein tyrosine kinases in deoxygenated sickle cells (2003), Pflugers Arch., 446, 232-238.
[Lee 2003] Lee, S.; Lin, X.; Nam, N.H.; Parang, K.; Sun, G. Determination of the substrate-docking site of protein tyrosine kinase C-terminal Src kinase (2003), Proc. Natl. Acad. Sci. USA, 100, 14707-14712.
[Gnemmi 2007] Gnemmi, I.; Scotti, C.; Cappelletti, D.; Canonico, P.L.; Condorelli, F.; Rosano, C. Expression, purification and preliminary crystallographic studies on the catalytic region of the nonreceptor tyrosine kinase Fes (2007), Acta Crystallogr. Sect. F, 63, 18-20.
[Matsui 2007] Matsui, A.; Okigaki, M.; Amano, K.; Adachi, Y.; Jin, D.; Takai, S.; Yamashita, T.; Kawashima, S.; Kurihara, T.; Miyazaki, M.; Tateishi, K.; Matsunaga, S.; Katsume, A.; Honshou, S.; Takahashi, T.; Matoba, S.; Kusaba, T.; Tatsumi, T.; Matsubara, H. Central role of calcium-dependent tyrosine kinase PYK2 in endothelial nitric oxide synthase-mediated angiogenic response and vascular function (2007), Circulation, 116, 1041-1051.
[Angelucci 2007] Angelucci, A.; Bologna, M. Targeting vascular cell migration as a strategy for blocking angiogenesis: the central role of focal adhesion protein tyrosine kinase family (2007), Curr. Pharm. Des., 13, 2129-2145.
[Zarbock 2007] Zarbock, A.; Lowell, C.A.; Ley, K. Spleen tyrosine kinase Syk is necessary for E-selectin-induced alpha(L)beta(2) integrin-mediated rolling on intercellular adhesion molecule-1 (2007), Immunity, 26, 773-783.
[Doyle 2007] Doyle, S.L.; Jefferies, C.A.; Feighery, C.; Oneill, L.A. Signaling by Toll-like receptors -8 and -9 requires Brutons tyrosine kinase (2007), J. Biol. Chem., 282, 36953-36960.
[Dinh 2007] Dinh, M.; Grunberger, D.; Ho, H.; Tsing, S.Y.; Shaw, D.; Lee, S.; Barnett, J.; Hill, R.J.; Swinney, D.C.; Bradshaw, J.M. Activation mechanism and steady state kinetics of Brutons tyrosine kinase (2007), J. Biol. Chem., 282, 8768-8776.
[Ulanova 2007] Ulanova, M.; Asfaha, S.; Stenton, G.; Lint, A.; Gilbertson, D.; Schreiber, A.; Befus, D. Involvement of Syk protein tyrosine kinase in LPS-induced responses in macrophages (2007), J. Endotoxin Res., 13, 117-125.
[Gururajan 2007] Gururajan, M.; Dasu, T.; Shahidain, S.; Jennings, C.D.; Robertson, D.A.; Rangnekar, V.M.; Bondada, S. Spleen tyrosine kinase (Syk), a novel target of curcumin, is required for B lymphoma growth (2007), J. Immunol., 178, 111-121.
[Szigligeti 2006] Szigligeti, P.; Neumeier, L.; Duke, E.; Chougnet, C.; Takimoto, K.; Lee, S.M.; Filipovich, A.H.; Conforti, L. Signalling during hypoxia in human T lymphocytes - critical role of the src protein tyrosine kinase p56Lck in the O2 sensitivity of Kv1.3 channels (2006), J. Physiol., 573, 357-370.
[Lopez-Herrera 2007] Lopez-Herrera, G.; Berron-Ruiz, L.; Mogica-Martinez, D.; Espinosa-Rosales, F.; Santos-Argumedo, L. Characterization of Brutons tyrosine kinase mutations in Mexican patients with X-linked agammaglobulinemia (2007), Mol. Immunol., 45, 1094-1098.
[Hantschel 2007] Hantschel, O.; Rix, U.; Schmidt, U.; Buerckstuemmer, T.; Kneidinger, M.; Schuetze, G.; Colinge, J.; Bennett, K.L.; Ellmeier, W.; Valent, P.; Superti-Furga, G. The Btk tyrosine kinase is a major target of the Bcr-Abl inhibitor dasatinib (2007), Proc. Natl. Acad. Sci. USA, 104, 13283-13288.
[Li 2009] Li, M.; Luraghi, P.; Amour, A.; Qian, X.D.; Carter, P.S.; Clark, C.J.; Deakin, A.; Denyer, J.; Hobbs, C.I.; Surby, M.; Patel, V.K.; Schaefer, E.M. Kinetic assay for characterization of spleen tyrosine kinase activity and inhibition with recombinant kinase and crude cell lysates (2009), Anal. Biochem., 384, 56-67.
[Sirvent 2008] Sirvent, A.; Benistant, C.; Roche, S. Cytoplasmic signalling by the c-Abl tyrosine kinase in normal and cancer cells (2008), Biol. Cell., 100, 617-631.
[Aubele 2008] Aubele, M.; Walch, A.K.; Ludyga, N.; Braselmann, H.; Atkinson, M.J.; Luber, B.; Auer, G.; Tapio, S.; Cooke, T.; Bartlett, J.M. Prognostic value of protein tyrosine kinase 6 (PTK6) for long-term survival of breast cancer patients (2008), Br. J. Cancer, 99, 1089-1095.
[Shinohara 2008] Shinohara, M.; Koga, T.; Okamoto, K.; Sakaguchi, S.; Arai, K.; Yasuda, H.; Takai, T.; Kodama, T.; Morio, T.; Geha, R.S.; Kitamura, D.; Kurosaki, T.; Ellmeier, W.; Takayanagi, H. Tyrosine kinases Btk and Tec regulate osteoclast differentiation by linking RANK and ITAM signals (2008), Cell, 132, 794-806.
[Perez de Diego 2008] Perez de Diego, R.; Lopez-Granados, E.; Rivera, J.; Ferreira, A.; Fontan, G.; Bravo, J.; Garcia Rodriguez, M.C.; Bolland, S. Naturally occurring Brutons tyrosine kinase mutations have no dominant negative effect in an X-linked agammaglobulinaemia cellular model (2008), Clin. Exp. Immunol., 152, 33-38.
[Lee 2008a] Lee, D.C.; Zheng, J.; She, Y.M.; Jia, Z. Structure of Escherichia coli tyrosine kinase Etk reveals a novel activation mechanism (2008), EMBO J., 27, 1758-1766.
[Ikeda 2008] Ikeda, K.; Nakayama, Y.; Togashi, Y.; Obata, Y.; Kuga, T.; Kasahara, K.; Fukumoto, Y.; Yamaguchi, N. Nuclear localization of Lyn tyrosine kinase mediated by inhibition of its kinase activity (2008), Exp. Cell Res., 314, 3392-3404.
[Tsuda 2008] Tsuda, M.; Tozaki-Saitoh, H.; Masuda, T.; Toyomitsu, E.; Tezuka, T.; Yamamoto, T.; Inoue, K. Lyn tyrosine kinase is required for P2X(4) receptor upregulation and neuropathic pain after peripheral nerve injury (2008), Glia, 56, 50-58.
[Lee 2009a] Lee, Y.G.; Chain, B.M.; Cho, J.Y. Distinct role of spleen tyrosine kinase in the early phosphorylation of inhibitor of kappaBalpha via activation of the phosphoinositide-3-kinase and Akt pathways (2009), Int. J. Biochem. Cell Biol., 41, 811-821.
[Lee 2008b] Lee, K.G.; Xu, S.; Wong, E.T.; Tergaonkar, V.; Lam, K.P. Brutons tyrosine kinase separately regulates NFkappaB p65RelA activation and cytokine interleukin (IL)-10/IL-12 production in TLR9-stimulated B Cells (2008), J. Biol. Chem., 283, 11189-11198.
[Lee 2008c] Lee, S.H.; Kim, T.; Jeong, D.; Kim, N.; Choi, Y. The tec family tyrosine kinase Btk Regulates RANKL-induced osteoclast maturation (2008), J. Biol. Chem., 283, 11526-11534.
[Shimizu 2008] Shimizu, A.; Mammoto, A.; Italiano, J.E.; Pravda, E.; Dudley, A.C.; Ingber, D.E.; Klagsbrun, M. ABL2/ARG tyrosine kinase mediates SEMA3F-induced RhoA inactivation and cytoskeleton collapse in human glioma cells (2008), J. Biol. Chem., 283, 27230-27238.
[Agrawal 2008] Agrawal, R.; Carpino, N.; Tsygankov, A. TULA proteins regulate activity of the protein tyrosine kinase Syk (2008), J. Cell. Biochem., 104, 953-964.
[Semaan 2008] Semaan, N.; Alsaleh, G.; Gottenberg, J.E.; Wachsmann, D.; Sibilia, J. Etk/BMX, a Btk family tyrosine kinase, and Mal contribute to the cross-talk between MyD88 and FAK pathways (2008), J. Immunol., 180, 3485-3491.
[Jongstra-Bilen 2008] Jongstra-Bilen, J.; Puig Cano, A.; Hasija, M.; Xiao, H.; Smith, C.I.; Cybulsky, M.I. Dual functions of Brutons tyrosine kinase and Tec kinase during Fcgamma receptor-induced signaling and phagocytosis (2008), J. Immunol., 181, 288-298.
[Shani 2009] Shani, V.; Bromberg, Y.; Sperling, O.; Zoref-Shani, E. Involvement of Src Tyrosine Kinases (SFKs) and of Focal Adhesion Kinase (FAK) in the injurious mechanism in rat primary neuronal cultures exposed to chemical ischemia (2009), J. Mol. Neurosci., 37, 50-59.
[MacPartlin 2008] MacPartlin, M.; Smith, A.M.; Druker, B.J.; Honigberg, L.A.; Deininger, M.W. Brutons tyrosine kinase is not essential for Bcr-Abl-mediated transformation of lymphoid or myeloid cells (2008), Leukemia, 22, 1354-1360.
[Gianni 2008] Gianni, D.; Bohl, B.; Courtneidge, S.A.; Bokoch, G.M. The involvement of the tyrosine kinase c-Src in the regulation of reactive oxygen species generation mediated by NADPH oxidase-1 (2008), Mol. Biol. Cell, 19, 2984-2994.
[Chaturvedi 2008] Chaturvedi, G.; Arai, K.; Terranova, P.F.; Roby, K.F. The Src tyrosine kinase pathway regulates thecal CYP17 expression and androstenedione secretion (2008), Mol. Cell. Biochem., 318, 191-200.
[Parsa 2008] Parsa, K.V.; Butchar, J.P.; Rajaram, M.V.; Cremer, T.J.; Tridandapani, S. The tyrosine kinase Syk promotes phagocytosis of Francisella through the activation of Erk (2008), Mol. Immunol., 45, 3012-3021.
[Bordeleau 2008] Bordeleau, L.J.; Leclerc, P. Expression of hck-tr, a truncated form of the src-related tyrosine kinase hck, in bovine spermatozoa and testis (2008), Mol. Reprod. Dev., 75, 828-837.
[Lin 2008b] Lin, J.; Arlinghaus, R. Activated c-Abl tyrosine kinase in malignant solid tumors (2008), Oncogene, 27, 4385-4391.
[Sandilands 2008] Sandilands, E.; Frame, M.C. Endosomal trafficking of Src tyrosine kinase (2008), Trends Cell Biol., 18, 322-329.
[Coaxum 2009] Coaxum, S.D.; Garnovskaya, M.N.; Gooz, M.; Baldys, A.; Raymond, J.R. Epidermal growth factor activates Na(+/)H(+) exchanger in podocytes through a mechanism that involves Janus kinase and calmodulin (2009), Biochim. Biophys. Acta, 1793, 1174-1181.
[Jedidi 2009] Jedidi, A.; Marty, C.; Oligo, C.; Jeanson-Leh, L.; Ribeil, J.A.; Casadevall, N.; Galy, A.; Vainchenker, W.; Villeval, J.L. Selective reduction of JAK2V617F-dependent cell growth by siRNA/shRNA and its reversal by cytokines (2009), Blood, 114, 1842-1851.
[Walz 2008] Walz, C.; Cross, N.C.; Van Etten, R.A.; Reiter, A. Comparison of mutated ABL1 and JAK2 as oncogenes and drug targets in myeloproliferative disorders (2008), Leukemia, 22, 1320-1334.
[Li 2010a] Li, J.; Favata, M.; Kelley, J.A.; Caulder, E.; Thomas, B.; Wen, X.; Sparks, R.B.; Arvanitis, A.; Rogers, J.D.; Combs, A.P.; Vaddi, K.; Solomon, K.A.; Scherle, P.A.; Newton, R.; Fridman, J.S. INCB16562, a JAK1/2 selective inhibitor, is efficacious against multiple myeloma cells and reverses the protective effects of cytokine and stromal cell support (2010), Neoplasia, 12, 28-38.
[Monroe 2009] Monroe, R.K.; Halvorsen, S.W. Environmental toxicants inhibit neuronal Jak tyrosine kinase by mitochondrial disruption (2009), Neurotoxicology, 30, 589-598.
[Issigonis 2009] Issigonis, M.; Tulina, N.; de Cuevas, M.; Brawley, C.; Sandler, L.; Matunis, E. JAK-STAT signal inhibition regulates competition in the Drosophila testis stem cell niche (2009), Science, 326, 153-156.
[Kim 2010] Kim, R.K.; Yoon, C.H.; Hyun, K.H.; Lee, H.; An, S.; Park, M.J.; Kim, M.J.; Lee, S.J. Role of lymphocyte-specific protein tyrosine kinase (LCK) in the expansion of glioma-initiating cells by fractionated radiation (2010), Biochem. Biophys. Res. Commun., 402, 631-636.
[Kim 2011] Kim, N.H.; Park, K.S.; Cha, S.K.; Yoon, J.H.; Yeh, B.I.; Han, K.H.; Kong, I.D. Src family kinase potentiates the activity of nicotinic acetylcholine receptor in rat autonomic ganglion innervating urinary bladder (2011), Neurosci. Lett., 494, 190-195.
[Ma 2012] Ma, Y.C.; Shi, C.; Zhang, Y.N.; Wang, L.G.; Liu, H.; Jia, H.T.; Zhang, Y.X.; Sarkar, F.H.; Wang, Z.S. The tyrosine kinase c-Src directly mediates growth factor-induced Notch-1 and Furin interaction and Notch-1 activation in pancreatic cancer cells (2012), PLoS ONE, 7, e33414.
[Toubiana 2015] Toubiana, J.; Rossi, A.L.; Belaidouni, N.; Grimaldi, D.; Pene, F.; Chafey, P.; Comba, B.; Camoin, L.; Bismuth, G.; Claessens, Y.E.; Mira, J.P.; Chiche, J.D. Src-family-tyrosine kinase Lyn is critical for TLR2-mediated NF-kappaB activation through the PI 3-kinase signaling pathway (2015), Innate Immun., 21, 685-697.
[Gelman 2014] Gelman, I.H. Androgen receptor activation in castration-recurrent prostate cancer: the role of Src-family and Ack1 tyrosine kinases (2014), Int. J. Biol. Sci., 10, 620-626.
[Tsarouhas 2014] Tsarouhas, V.; Yao, L.; Samakovlis, C. Src kinases and ERK activate distinct responses to Stitcher receptor tyrosine kinase signaling during wound healing in Drosophila (2014), J. Cell Sci., 127, 1829-1839.
[Nelin 2016a] Nelin, L.; White, H.; Jin, Y.; Trittmann, J.; Chen, B.; Liu, Y. The Src family tyrosine kinases src and yes have differential effects on inflammation-induced apoptosis in human pulmonary microvascular endothelial cells (2016), Am. J. Physiol. Lung Cell Mol. Physiol., 310, L880-L888 .
[Nelin 2016b] Nelin, L.; White, H.; Jin, Y.; Trittmann, J.; Chen, B.; Liu, Y. The Src family tyrosine kinases src and yes have differential effects on inflammation-induced apoptosis in human pulmonary microvascular endothelial cells (2016), Am. J. Physiol. Lung Cell. Mol. Physiol., 310, L880-L888 .
[Yogo 2016] Yogo, T.; Nagamiya, H.; Seto, M.; Sasaki, S.; Shih-Chung, H.; Ohba, Y.; Tokunaga, N.; Lee, G.N.; Rhim, C.Y.; Yoon, C.H.; Cho, S.Y.; Skene, R.; Yamamoto, S.; Satou, Y.; Kuno, M.; Miyazaki, T.; Nakagawa, H.; Okabe, A.; Marui, S.; Aso, K.; Yoshida, M. Structure-based design and synthesis of 3-amino-1,5-dihydro-4H-pyrazolopyridin-4-one derivatives as tyrosine kinase 2 inhibitors (2016), J. Med. Chem., 59, 733-749 .